Organism: Homo sapiens
EC: 3.6.4.13
Specific function: Probable ATP-dependent RNA helicase. Is required during post-transcriptional gene expression. May be involved in pre-mRNA splicing.

Associated metabolites:
Adenosine triphosphate; Water; ADP; Phosphate

Gene Ontology:
Biological process: positive regulation of transcription from RNA polymerase II promoter; apoptotic process; mRNA splicing, via spliceosome; cellular response to interferon-beta; defense response to virus; multicellular organismal development
Cellular component: endoplasmic reticulum; catalytic step 2 spliceosome
Molecular function: metal ion binding; ATP binding; zinc ion binding; RNA binding; DNA binding; ATP-dependent helicase activity

Protein: Probable ATP-dependent RNA helicase DDX41 (gene DDX41, UniProt Q9UJV9, HMDBP11674, locus 5q35.3); also called DEAD box protein 41, DEAD box protein abstrakt homolog